Organism: Arabidopsis thaliana
Source: AraCyc PMN 17

Reaction steps:
1. 3-phospho-D-glycerate + NAD+ <=> H+ + 3-phosphooxypyruvate + NADH (EC 1.1.1.95)
   enzyme: 3-phosphoglycerate dehydrogenase, encoded by AT1G17745
   enzyme: phosphoglycerate dehydrogenase, encoded by AT4G34200, AT3G19480
2. L-glutamate + 3-phosphooxypyruvate <=> O-phospho-L-serine + 2-oxoglutarate (EC 2.6.1.52)
   enzyme: phosphoserine aminotransferase, encoded by AT4G35630; evidence: PMID 9881164. Note: Phosphoserine aminotransferase (PSAT) is encoded by a single copy gene in Arabidopsis. The identity of the cDNA clone was confirmed by functional complementation of an E. coli auxotrophic mutant lacking the PSAT locus.
   enzyme: phosphoserine transaminase, encoded by AT2G17630
3. O-phospho-L-serine + H2O => L-serine + phosphate (EC 3.1.3.3)
   enzyme: 3-phosphoserine phosphatase, encoded by AT1G18640; inhibited by L-serine

Genes (6): PGDH, EDA9, AT3G19480, PSAT, AT2G17630, PSP

This is the pathway L-serine biosynthesis I

Identifier: SERSYN-PWY
Pathway class: L-serine Biosynthesis
Part of: superpathway of L-serine and glycine biosynthesis I
Linked pathways: L-serine -> L-tryptophan biosynthesis -> glycine biosynthesis -> L-cysteine biosynthesis I; 3-phospho-D-glycerate -> glycolysis I (from glucose 6-phosphate)
References: PMID 11354602, 17071763

Summary:
Supporting evidence for this pathway in Arabidopsis thaliana col: This pathway is on the list of Common Viridiplantae Pathways (CVP) generated for the COMET project, which includes pathways that are thought to be present in all or most Viridiplantae species including algae. All UPP pathways are automatically imported into databases regardless of Pathologic predictions. Summary from MetaCyc: About This Pathway L-serine biosynthesis is a major metabolic pathway in many organisms. Its end product, L-serine, is not only used in protein synthesis, but also as a precursor for the biosynthesis of glycine, cysteine, tryptophan, and phospholipids. In addition, it directly or indirectly serves as a source of one-carbon units for the biosynthesis of various compounds. In the pathway described here, which operates in archaea [PMID 17071763], bacteria [PMID 11354602], yeast, some protists, plant plastids and animals, serine is derived from 3-phospho-D-glycerate, an intermediate of glycolysis. Regulation of the pathway is mainly accomplished by feedback inhibition of the enzyme that catalyzes the first committed step, EC 1.1.1.95. The second enzyme in the pathway, EC 2.6.1.52, requires pyridoxal 5'-phosphate (PLP) as a cofactor and is also required for the biosynthesis of PLP itself. Thus the cell must ensure that the supply of PLP is adequate. Little biochemical work has been done on the final enzyme of the pathway, EC 3.1.3.3. Serine Biosynthesis in Plants L-serine biosynthesis in plants proceeds by three pathways. The pathway described here, which is called the phosphorylated pathway, operates in plastids. The phosphorylated pathway is thought to contribute to serine biosynthesis mostly in the dark or in non-photosynthetic tissues. Since the genes of the phosphorylated pathway are upregulated by high salinity, flood and cold, it is thought that the phosphorylated pathway is also important in supplying serine under environmental stresses. A second pathway, which has not been studied much, operates in the cytosol and is described in L-serine biosynthesis II. However, the best studied and arguably the most important serine biosynthesis pathway in plants, which is called the glycolate pathway, is part of the photorespiration pathway. In that pathway L-serine is formed |from glycolate via glycine. The glycolate pathway dominates in the photosynthetic tissues. Most of the serine produced in the phosphorylated pathway is fed into with the photorespiration pathway as input for EC 2.6.1.45, and its carbon is directed to the Calvin cycle via 3-hydroxypyruvate and D-glycerate.
